Ligand: Habp2
Organism: Mus musculus
Protein name: Factor VII-activating protease

Receptors in cell-cell communication lists:
NONE: listed by Yuzwa 2016